# hydroxycinnamoyl-CoA:5-hydroxyanthranilate N-hydroxycinnamoyltransferase
EC 2.3.1.302
Class: Transferases > Acyltransferases > Transferring groups other than aminoacyl groups
Systematic name: hydroxycinnamoyl-CoA:5-hydroxyanthranilate N-hydroxycinnamoyltransferase
Also called: HHT1 (gene name); HHT4 (gene name)

Reaction:
- (1) (E)-4-coumaroyl-CoA + 5-hydroxyanthranilate = avenanthramide A + CoA
- (2) (E)-caffeoyl-CoA + 5-hydroxyanthranilate = avenanthramide C + CoA

Reactions in KEGG:
- p-Coumaroyl-CoA + 5-Hydroxyanthranilate <=> Avenanthramide A + CoA (R12736)
- Caffeoyl-CoA + 5-Hydroxyanthranilate <=> Avenanthramide C + CoA (R12737)

Substrates:
- (E)-4-coumaroyl-CoA; 5-hydroxyanthranilate; (E)-caffeoyl-CoA

Products:
- avenanthramide A; CoA; avenanthramide C

Comment:
- The enzyme participates in the biosynthesis of avenanthramides, phenolic alkaloids found mainly in oats (Avena sativa). It is related to EC 2.3.1.133, shikimate O-hydroxycinnamoyltransferase. The enzyme from oat does not accept feruloyl-CoA as a substrate.

Orthologs:
- hydroxycinnamoyl-CoA:5-hydroxyanthranilate N-hydroxycinnamoyltransferase (HHT, K25042)

History:
- EC 2.3.1.302 created 2021

References:
- Ishihara et al. Induction of hydroxycinnamoyl-CoA: hydroxyanthranilate N-hydroxycinnamoyltransferase (HHT) activity in oat leaves by victorin C. Z Naturforsch C 52:756-760 (1997)
- Yang Q et al. Analysis of the involvement of hydroxyanthranilate hydroxycinnamoyltransferase and caffeoyl-CoA 3-O-methyltransferase in phytoalexin biosynthesis in oat. Mol Plant Microbe Interact 17:81-9 (2004) PMID:14714871
- D'Auria JC. Acyltransferases in plants: a good time to be BAHD. Curr Opin Plant Biol 9:331-40 (2006) PMID:16616872
- Bontpart T et al. BAHD or SCPL acyltransferase? What a dilemma for acylation in the world of plant phenolic compounds. New Phytol 208:695-707 (2015) PMID:26053460
- Li Z et al. The Biosynthetic Pathway of Major Avenanthramides in Oat. Metabolites 9:E163 (2019) PMID:31394723
